enabled by PPH3 Scer
GO-CAM causal activity model. Organism: Saccharomyces cerevisiae S288C.

Activities:
1. activity of PPH3 [genetic interaction: PMID 12820961]
   is causally upstream of or within regulation of TORC1 signaling [genetic interaction: PMID 12820961]

Gene products: PPH3